Nitrogen Containing Secondary Compound Degradation

ModelSEED biochemistry holds 111 reactions in this class.

Broader classes: Secondary Metabolite Degradation; Degradation/Utilization/Assimilation

Narrower classes: Alkaloid Degradation; Caffeine Degradation; Cyanogenic Glucoside Degradation; Glucosinolate Activation; Nitrogen Containing Glucoside Degradation

Pathways whose reactions all fall in this class (23):
- amygdalin and prunasin degradation (4 reactions)
- aromatic  glucosinolate activation (5 reactions)
- betanidin degradation (1 reactions)
- caffeine degradation I (main, plants) (3 reactions)
- caffeine degradation II (4 reactions)
- caffeine degradation III (bacteria, via demethylation) (13 reactions)
- caffeine degradation IV (bacteria, via demethylation and oxidation) (16 reactions)
- caffeine degradation V (bacteria, via trimethylurate) (10 reactions)
- canavanine degradation (2 reactions)
- dhurrin degradation (2 reactions)
- glucosinolate activation (8 reactions)
- indole glucosinolate activation (herbivore attack) (19 reactions)
- indole glucosinolate activation (intact plant cell) (17 reactions)
- indole-3-acetate biosynthesis V (bacteria and fungi) (1 reactions)
- linamarin degradation (2 reactions)
- linustatin bioactivation (4 reactions)
- lotaustralin degradation (2 reactions)
- neolinustatin bioactivation (3 reactions)
- nopaline degradation (1 reactions)
- octopine degradation (1 reactions)
- taxiphyllin bioactivation (1 reactions)
- theophylline degradation (13 reactions)
- vicianin bioactivation (2 reactions)